Pcdhb12
Organism: Mus musculus

Receptors in cell-cell communication lists:
- Pcdhb12: listed by CellChatDB v2, ConnectomeDB2025; PCDH signalling; cell-cell contact; PMID 35253643, 32694982, 25171406
- Pcdhb10: listed by CellChatDB v2; PCDH signalling; cell-cell contact; PMID 35253643, 32694982
- Pcdhb11: listed by CellChatDB v2; PCDH signalling; cell-cell contact; PMID 35253643, 32694982
- Pcdhb6 (Protocadherin beta-6): listed by CellChatDB v2; PCDH signalling; cell-cell contact; PMID 35253643, 32694982
- Pcdhb8 (Protocadherin beta-8): listed by CellChatDB v2; PCDH signalling; cell-cell contact; PMID 35253643, 32694982